Strain-induced migration in intestinal epithelial cells
ILK mediates the effects of strain on intestinal epithelial wound closure. Lisi Yuan, et al. Am J Physiol Cell Physiol. 2011 Feb;300(2):C356-C367. PMC3043633, F9

Schematic diagram outlines a signaling pathway that may mediate strain-induced migration in intestinal epithelial cells consistent with our present and previous observations. Cyclic mechanical strain activates phosphatidylinositol 3-kinase (PI3K) and Src, which leads to the activation of ILK. ILK is then required for the activation of Akt, FAK, and MLC, which results in increased proliferation of intestinal epithelial cells.
